Organism: Bos taurus
Type: enzyme
EC: 3.4.24.14
General function: Involved in metalloendopeptidase activity
Specific function: Cleaves the propeptides of type I and II collagen prior to fibril assembly. Does not act on type III collagen. May also play a role in development that is independent of its role in collagen biosynthesis.

## Associated metabolites
Zinc

Protein: A disintegrin and metalloproteinase with thrombospondin motifs 2 (gene ADAMTS2, UniProt P79331, BMDBP01049)